PSMC3 (proteasome 26S subunit, ATPase 3)
Homo sapiens, PhosphoSitePlus regulatory sites

Protein type: Nuclear receptor co-regulator; Proteasome complex; Transcription, coactivator/corepressor
UniProt: P17980

Modified sites with a known effect (1):
- Y381 phosphorylation: NVSPDVNyEELARCT | domain AAA_lid_3 | function: protein stabilization | PMID 28435470
